(3E,7E)-Dolabella-3,7-dien-18-ol
KEGG compound C21687
Also called: 2-[(1R,3aR,5E,9E,12aR)-3a,6,10-Trimethyl-1,2,3,3a,4,7,8,11,12,12a-decahydrocyclopenta[11]annulen-1-yl]propan-2-ol

Properties:
- Formula: C20H34O
- Exact mass: 290.2610
- Mol weight: 290.48

Reactions:
- Geranylgeranyl diphosphate + H2O <=> (3E,7E)-Dolabella-3,7-dien-18-ol + Diphosphate (R11832, EC 4.2.3.167)

Classification:
- Lipids > PR  Prenol lipids > PR01 Isoprenoids > PR0104 C20 isoprenoids (diterpenes) > PR010424 Dolabellane and modified dolabellane diterpenoids

Cross-references:
- PubChem: 350078264
